MNXR99357: Beta oxidation of long chain fatty acid

Reaction: NADH (MNXM10) + acetyl-CoA (MNXM1104266) + (5Z,8Z,11Z,14Z,17Z)-eicosapentaenoyl-CoA (MNXM1105681) + FADH2 (MNXM1105762) + 2 H(+) (MNXM1) + NADP(+) (MNXM5) = (4Z,7Z,10Z,13Z,16Z,19Z)-docosahexaenoyl-CoA (MNXM1104405) + FAD (MNXM1364149) + CoA (MNXM727276) + NADPH (MNXM738702) + NAD(+) (MNXM8) + H2O (WATER)
Mass and charge balanced.

The same reaction in each source database:
- BiGG FAOXC226205m_cho (Beta oxidation of long chain fatty acid): Acetyl-CoA + Flavin adenine dinucleotide reduced + Nicotinamide adenine dinucleotide - reduced + Nicotinamide adenine dinucleotide phosphate + Timnodonyl coenzyme A = Coenzyme A + Flavin adenine dinucleotide oxidized + H2O H2O + Nicotinamide adenine dinucleotide + Nicotinamide adenine dinucleotide phosphate - reduced + Cervonyl coenzyme A
